Lipopolysaccharides
Bombus ignitus, Comparative Toxicogenomics Database, MeSH D008070

Lipopolysaccharides results in increased expression of mRNA:
- SOD1 (PMID 16730205)
